SHOC2: pathway-derived functional interactions
Reactome functional interaction network. Organism: Homo sapiens.

SHOC2 acts on [catalysis] ARAF, BRAF, RAF1, YWHAB.
SHOC2 is functionally linked, without direction, to [same complex] MRAS, PPP1CB, PPP1CC.